MNXR175260: acyl-[acyl-carrier protein]:O-(2-acyl-sn-glycero-3-phospho)-ethanolamine O-acyltransferase

Reaction: L-1-PHOSPHATIDYL-ETHANOLAMINE + ACP = 2-ACYL-GPE + Acyl-[acyl-carrier protein]
Not balanced or not checked.
EC numbers: 2.3.1.40 (acyl-[acyl-carrier-protein]--phospholipid O-acyltransferase)

The same reaction in each source database:
- ModelSEED rxn19066 (acyl-[acyl-carrier protein]:O-(2-acyl-sn-glycero-3-phospho)-ethanolamine O-acyltransferase; ACYLGPEACYLTRANS-RXN.c; acyl-[acyl-carrier protein]:O-(2-acyl-sn-glycero-3-phospho)ethanolamine O-acyltransferase; acyl-[acyl-carrier-protein]-phospholipid O-acyltransferase): Acyl-[acyl-carrier protein] + 2-ACYL-GPE = ACP + L-1-PHOSPHATIDYL-ETHANOLAMINE
- ModelSEED rxn19067 (acyl-[acyl-carrier protein]:O-(2-acyl-sn-glycero-3-phospho)-ethanolamine O-acyltransferase; ACYLGPEACYLTRANS-RXN.p; acyl-[acyl-carrier protein]:O-(2-acyl-sn-glycero-3-phospho)ethanolamine O-acyltransferase; acyl-[acyl-carrier-protein]-phospholipid O-acyltransferase): Acyl-[acyl-carrier protein] + 2-ACYL-GPE = ACP + L-1-PHOSPHATIDYL-ETHANOLAMINE
